Dihydroisopentenyldehydrorhodopin
KEGG compound C22058

[Properties]
Formula: C45H66O
Exact mass: 622.5114
Mol weight: 623.00

[Reactions]
Dimethylallyl diphosphate + Lycopene + H2O <=> Dihydroisopentenyldehydrorhodopin + Diphosphate (R12285, EC 2.5.1.150)
Dihydroisopentenyldehydrorhodopin + Acceptor <=> Isopentenyldehydrorhodopin + Reduced acceptor (R12708, EC 1.3.99.37)

[Pathways]
Carotenoid biosynthesis (map00906)
Metabolic pathways (map01100)
Biosynthesis of secondary metabolites (map01110)

[Modules]
Bacterioruberin biosynthesis, archaea, lycopene => bacterioruberin (M01041)

[Cross-references]
PubChem: 384585118
